Operon: malK-lamB-malM
Species: Escherichia coli K-12 MG1655
Database: RegulonDB 14.5
Location: 4246784-4250474, forward strand
Promoter sequences: the transcription start is the capital letter

Genes in order:
1. malK (b4035): maltose ABC transporter ATP binding subunit
2. lamB (b4036): maltose outer membrane channel / phage lambda receptor protein
3. malM (b4037): maltose regulon periplasmic protein

Transcription units:
- malK, lamB, malM, from promoter malKp (sigma70), start -48 from malK, sequence ccataaaaaagccagggggtggaggatttaagccatctcctgatgacgcatagtcagcccAtcatgaatgttgctgtcgat; activated by CRP-cyclic-AMP, MalT-maltotriose-ATP. Unrated evidence, PMID 3102747.
